RHEA:82959: (2E,5Z)-dodecadienoyl-CoA + H2O = (3S)-hydroxy-(5Z)-dodecenoyl-CoA

Left side:
- (2E,5Z)-dodecadienoyl-CoA [(E,Z)-dodeca-2,5-dienoyl-CoA(4−)]: CHEBI:232684; formula C33H50N7O17P3S, charge -4; SMILES CCCCCC/C=C\C/C=C/C(=O)SCCNC(=O)CCNC(=O)[C@H](O)C(C)(C)COP(=O)([O-])OP(=O)([O-])OC[C@H]1O[C@@H](n2cnc3c(N)ncnc32)[C@H](O)[C@@H]1OP(=O)([O-])[O-]
- H2O [water]: CHEBI:15377; formula H2O, charge 0; SMILES O
Right side:
- (3S)-hydroxy-(5Z)-dodecenoyl-CoA [(S,Z)-3-hydroxydodec-5-enoyl-CoA(4−)]: CHEBI:232686; formula C33H52N7O18P3S, charge -4; SMILES CCCCCC/C=C\C[C@H](O)CC(=O)SCCNC(=O)CCNC(=O)[C@H](O)C(C)(C)COP(=O)([O-])OP(=O)([O-])OC[C@H]1O[C@@H](n2cnc3c(N)ncnc32)[C@H](O)[C@@H]1OP(=O)([O-])[O-]
Reaction SMILES (left to right): CCCCCC/C=C\C/C=C/C(=O)SCCNC(=O)CCNC(=O)[C@H](O)C(C)(C)COP(=O)([O-])OP(=O)([O-])OC[C@H]1O[C@@H](N2C=NC3=C2N=CN=C3N)[C@H](O)[C@@H]1OP(=O)([O-])[O-].[H]O[H]>>CCCCCC/C=C\C[C@H](O)CC(=O)SCCNC(=O)CCNC(=O)[C@H](O)C(C)(C)COP(=O)([O-])OP(=O)([O-])OC[C@H]1O[C@@H](N2C=NC3=C2N=CN=C3N)[C@H](O)[C@@H]1OP(=O)([O-])[O-]
Status: preliminary, chemically balanced.
Gene Ontology function: GO:0018812 3-hydroxyacyl-CoA dehydratase activity
Comment: Inferred from experimental evidence in parent RHEA:71647.
Specific form of: a medium-chain (3S)-3-hydroxyacyl-CoA = a medium-chain (2E)-enoyl-CoA + H2O (RHEA:71647)

Enzymes curated in Swiss-Prot (4 proteins, 4 organisms):
- Homo sapiens (Human): HADHA, Trifunctional enzyme subunit alpha, mitochondrial (P40939; physiological direction left-to-right; curator inference; PMID:1550553, PMID:38372965, PMID:8135828, PMID:8163672)
- Mus musculus (Mouse): Hadha, Trifunctional enzyme subunit alpha, mitochondrial (Q8BMS1; physiological direction left-to-right; by similarity)
- Rattus norvegicus (Rat): Hadha, Trifunctional enzyme subunit alpha, mitochondrial (Q64428; physiological direction left-to-right; by similarity)
- Sus scrofa (Pig): HADHA, Trifunctional enzyme subunit alpha, mitochondrial (Q29554; physiological direction left-to-right; by similarity)

Literature: PMID:26474213
